EC 3.5.4.21: creatinine deaminase (BRENDA)
Reaction: creatinine + H2O = N-methylhydantoin + NH3
Class: Hydrolases > Acting on carbon-nitrogen bonds, other than peptide bonds > In cyclic amidines
Synonyms: CDI, creatinine deiminase, creatinine desaminase, creatinine hydrolase
BRENDA pathways: creatinine degradation
KEGG pathways: Arginine and proline metabolism; Pyrimidine metabolism
MetaCyc pathways: creatinine degradation II

Protein in Corynebacterium glutamicum: studied in [Tabata 1983, Uwajima 1980, Uwajima 1977, Uwajima 1976, Bendt 2004]
Natural substrates and products in Corynebacterium glutamicum: creatinine + H2O -> N-methylhydantoin + NH3 [Tabata 1983, Uwajima 1980, Uwajima 1977, Uwajima 1976]
Inhibitors (-) in Corynebacterium glutamicum: 1,10-phenanthroline (1 mM, 4.7% inhibition) [Uwajima 1980]; 2,2'-dipyridyl (1 mM, 4.5% inhibition) [Uwajima 1980]; Ag+ (1 mM, 96.1% inhibition) [Uwajima 1980]; Cu2+ (1 mM, 83.4% inhibition) [Uwajima 1980]; EDTA (1 mM, 9% inhibition) [Uwajima 1980]; Hg2+ (1 mM, 45.2% inhibition) [Uwajima 1980]; p-mercuribenzoate (1 mM, 49.3% inhibition) [Uwajima 1980]; Ag+ [Uwajima 1976]; Cu2+ [Uwajima 1976]; Hg2+ [Uwajima 1976]; p-mercuribenzoate [Uwajima 1976]
KM in Corynebacterium glutamicum: 1.3 mM for creatinine (soluble enzyme) [Tabata 1983]; 1.9 mM for creatinine (immobilized enzyme) [Tabata 1983]; 1.27 mM for creatinine [Uwajima 1980, Uwajima 1976]
Specific activity in Corynebacterium glutamicum: 34 µmol/min/mg [Uwajima 1977, Uwajima 1976]
Molecular weight in Corynebacterium glutamicum: 195000 Da (ultracentrifugation) [Uwajima 1980]; 46310 two-dimensional gel electrophoresis [Bendt 2004]
pH optimum in Corynebacterium glutamicum: 7.5-8 (immobilized enzyme) [Tabata 1983]; 7.5-10 [Uwajima 1980, Uwajima 1976]
pH range in Corynebacterium glutamicum: 5-11 [Uwajima 1980]
Temperature optimum in Corynebacterium glutamicum: 60 °C [Uwajima 1980]
Thermal stability in Corynebacterium glutamicum: 70 °C (30 min, 20% activity retained) [Tabata 1983]; 65 °C (30 min, 13% loss in activity) [Uwajima 1980]
Storage in Corynebacterium glutamicum: 5°C, 20 mM phosphate buffer, pH 7, 60% saturated ammonium sulfate, at least 6 months [Uwajima 1980]; 5°C, 20 mM phosphate buffer, pH 7, one week [Uwajima 1980]
Crystal structure in Corynebacterium glutamicum: precipitated by addition of ammonim sulfate to 70% saturation, 4°C over night [Uwajima 1977, Uwajima 1976]
Application in Corynebacterium glutamicum: analysis (analysis of creatinine in serum and urine) [Tabata 1983]

Protein in Flavobacterium filamentosum: studied in [Esders 1985]
Natural substrates and products in Flavobacterium filamentosum: creatinine + H2O -> N-methylhydantoin + NH3 [Esders 1985]
Substrates and products in Flavobacterium filamentosum: 3-methylcytosine + H2O -> 3-methyluracil + NH3 [Esders 1985]; 5-fluorocytosine + H2O -> 5-fluorouracil + NH3 [Esders 1985]; 5-methylcytosine + H2O -> 5-methyluracil + NH3 [Esders 1985]; cytosine + H2O -> uracil + NH3 [Esders 1985]
Metals and ions in Flavobacterium filamentosum: Fe2+ [Esders 1985]; Zn2+ [Esders 1985]
KM in Flavobacterium filamentosum: 0.42 mM for 5-fluorocytosine [Esders 1985]; 0.62 mM for cytosine [Esders 1985]; 5 mM for creatinine [Esders 1985]
Specific activity in Flavobacterium filamentosum: 39.8 µmol/min/mg [Esders 1985]
Subunits in Flavobacterium filamentosum: hexamer (6 * 44300, SDS-PAGE) [Esders 1985]
Molecular weight in Flavobacterium filamentosum: 44300 Da (6 * 44300, SDS-PAGE) [Esders 1985]; 272500 Da (gel filtration) [Esders 1985]
pH optimum in Flavobacterium filamentosum: 7-8.5 [Esders 1985]

Protein in Clostridium paraputrificum: studied in [Szulmajster 1958]
Natural substrates and products in Clostridium paraputrificum: creatinine + H2O -> N-methylhydantoin + NH3 [Szulmajster 1958]
Inhibitors (-) in Clostridium paraputrificum: Ca2+ (1 mM, 31% inhibition) [Szulmajster 1958]; Cd2+ (1 mM, 100% inhibition) [Szulmajster 1958]; Co2+ (1 mM, 78% inhibition) [Szulmajster 1958]; Cu2+ (1 mM, 90% inhibition) [Szulmajster 1958]; Fe2+ (1 mM, 100% inhibition) [Szulmajster 1958]; Hg2+ (1 mM, 100% inhibition) [Szulmajster 1958]; Mg2+ (1 mM, 30% inhibition) [Szulmajster 1958]; Mn2+ (1 mM, 58% inhibition) [Szulmajster 1958]; NaF (enzyme dialyzed against 20 mM became 78% inhibited) [Szulmajster 1958]; Zn2+ (1 mM, 100% inhibition) [Szulmajster 1958]
KM in Clostridium paraputrificum: 18 mM for creatinine [Szulmajster 1958]
pH optimum in Clostridium paraputrificum: 8.5 [Szulmajster 1958]

Protein in Pseudomonas putida 77: studied in [Shimizu 1986, Kim 1987, Yamada 1985]
Natural substrates and products in Pseudomonas putida 77: creatinine + H2O -> N-methylhydantoin + NH3 [Shimizu 1986, Kim 1987, Yamada 1985]
Specific activity in Pseudomonas putida 77: 0.0028 µmol/min/mg (NH4Cl added to culture medium) [Shimizu 1986]; 0.0198 µmol/min/mg (N-methylhydantoin added to culture medium) [Shimizu 1986]; 0.0452 µmol/min/mg (creatinine added to culture medium) [Shimizu 1986]; 0.0064 µmol/min/mg (NH4Cl added to culture medium) [Kim 1987]; 0.0072 µmol/min/mg (polypeptone added to culture medium) [Kim 1987]; 0.0729 µmol/min/mg (creatinine added to culture medium) [Kim 1987]; 0.089 µmol/min/mg (cytosine added to culture medium) [Kim 1987]; 0.00015 µmol/min/mg (N-methylhydantoin added to culture medium) [Yamada 1985]; 0.0452 µmol/min/mg [Yamada 1985]
Molecular weight in Pseudomonas putida 77: 260000 Da (gel filtration) [Kim 1987]
Temperature optimum in Pseudomonas putida 77: 37 °C (assay at) [Yamada 1985]

Protein in uncultured bacterium: unclassified bacterium BN 11 [Gottschalk 1991]
Natural substrates and products in uncultured bacterium: creatinine + H2O -> N-methylhydantoin + NH3 [Gottschalk 1991]
KM in uncultured bacterium: 0.15 mM for creatinine [Gottschalk 1991]
Specific activity in uncultured bacterium: 78 µmol/min/mg [Gottschalk 1991]
Subunits in uncultured bacterium: hexamer (6 * 47500, SDS-PAGE) [Gottschalk 1991]
Molecular weight in uncultured bacterium: 47500 Da (6 * 47500, SDS-PAGE) [Gottschalk 1991]; 285000 Da (gel filtration, PAGE) [Gottschalk 1991]
pH optimum in uncultured bacterium: 8.5-8.75 [Gottschalk 1991]
Temperature optimum in uncultured bacterium: 47 °C [Gottschalk 1991]
Storage in uncultured bacterium: -20°C, 50 mM potassium phosphate buffer, pH 7.65, 50% glycerol, loss in activity 0.038 U/ml per month [Gottschalk 1991]
Application in uncultured bacterium: analysis (analysis of creatinine in serum and urine) [Gottschalk 1991]

Protein in Pseudomonas sp. H21: studied in [Shimizu 1986]
Natural substrates and products in Pseudomonas sp. H21: creatinine + H2O -> N-methylhydantoin + NH3 [Shimizu 1986]
Specific activity in Pseudomonas sp. H21: 0.0001 µmol/min/mg (NH4Cl added to culture medium) [Shimizu 1986]; 0.0002 µmol/min/mg (hydantoin added to culture medium) [Shimizu 1986]; 0.0013 µmol/min/mg (N-methylhydantoin added to culture medium) [Shimizu 1986]; 0.0058 µmol/min/mg (N-methylhydantoin added to culture medium) [Shimizu 1986]; 0.0067 µmol/min/mg (creatinine added to culture medium) [Shimizu 1986]

Protein in Pseudomonas putida: studied in [Shimizu 1986]
Natural substrates and products in Pseudomonas putida: creatinine + H2O -> N-methylhydantoin + NH3 [Shimizu 1986]
Specific activity in Pseudomonas putida: 0.00001 µmol/min/mg (NH4Cl added to culture medium) [Shimizu 1986]; 0.0006 µmol/min/mg (hydantoin added to culture medium) [Shimizu 1986]; 0.0011 µmol/min/mg (creatinine added to culture medium) [Shimizu 1986]; 0.0014 µmol/min/mg (N-methylhydantoin added to culture medium) [Shimizu 1986]

Protein in Pseudomonas sp. 0114: studied in [Shimizu 1986]
Natural substrates and products in Pseudomonas sp. 0114: creatinine + H2O -> N-methylhydantoin + NH3 [Shimizu 1986]
Specific activity in Pseudomonas sp. 0114: 0.0001 µmol/min/mg (NH4Cl added to culture medium) [Shimizu 1986]; 0.00043 µmol/min/mg (creatinine added to culture medium) [Shimizu 1986]; 0.0012 µmol/min/mg (hydantoin added to culture medium) [Shimizu 1986]; 0.0013 µmol/min/mg [Shimizu 1986]

Protein in Escherichia coli: studied in [Kim 1987]
Natural substrates and products in Escherichia coli: creatinine + H2O -> N-methylhydantoin + NH3 [Kim 1987]
Specific activity in Escherichia coli: 0.0018 µmol/min/mg (polypeptone added to culture medium) [Kim 1987]; 0.0021 µmol/min/mg (NH4Cl added to culture medium) [Kim 1987]; 0.0024 µmol/min/mg (cytosine added to culture medium) [Kim 1987]; 0.0216 µmol/min/mg (creatinine added to culture medium) [Kim 1987]

Protein in Proteus mirabilis: studied in [Kim 1987]
Natural substrates and products in Proteus mirabilis: creatinine + H2O -> N-methylhydantoin + NH3 [Kim 1987]
Specific activity in Proteus mirabilis: 0.0011 µmol/min/mg (cytosine added to culture medium) [Kim 1987]; 0.0016 µmol/min/mg (NH4Cl added to culture medium) [Kim 1987]; 0.0051 µmol/min/mg (creatinine added to culture medium) [Kim 1987]; 0.0062 µmol/min/mg (polypeptone added to culture medium) [Kim 1987]

Protein in Pseudomonas chlororaphis: studied in [Kim 1987]
Natural substrates and products in Pseudomonas chlororaphis: creatinine + H2O -> N-methylhydantoin + NH3 [Kim 1987]
Specific activity in Pseudomonas chlororaphis: 0.0034 µmol/min/mg (NH4Cl added to culture medium) [Kim 1987]; 0.0065 µmol/min/mg (polypeptone added to culture medium) [Kim 1987]; 0.0092 µmol/min/mg (cytosine added to culture medium) [Kim 1987]; 0.0112 µmol/min/mg (creatinine added to culture medium) [Kim 1987]

Protein in Pseudomonas chlororaphis subsp. aureofaciens: studied in [Kim 1987]
Natural substrates and products in Pseudomonas chlororaphis subsp. aureofaciens: creatinine + H2O -> N-methylhydantoin + NH3 [Kim 1987]
Specific activity in Pseudomonas chlororaphis subsp. aureofaciens: 0.0013 µmol/min/mg (cytosine added to culture medium) [Kim 1987]; 0.0015 µmol/min/mg (NH4Cl added to culture medium) [Kim 1987]; 0.0056 µmol/min/mg (polypeptone added to culture medium) [Kim 1987]; 0.01 µmol/min/mg (creatinine added to culture medium) [Kim 1987]

Protein in Cryptococcus gattii VGIII / Cryptococcus neoformans: studied in [Polacheck 1980]
Natural substrates and products in Cryptococcus gattii VGIII / Cryptococcus neoformans: creatinine + H2O -> N-methylhydantoin + NH3 [Polacheck 1980]
KM in Cryptococcus gattii VGIII / Cryptococcus neoformans: 14.3 mM for creatinine [Polacheck 1980]
pH optimum in Cryptococcus gattii VGIII / Cryptococcus neoformans: 8 (broad optimum around pH 8) [Polacheck 1980]
Temperature optimum in Cryptococcus gattii VGIII / Cryptococcus neoformans: 37 °C [Polacheck 1980]

Protein in Pseudomonas cruciviae: studied in [Kim 1987]
Natural substrates and products in Pseudomonas cruciviae: creatinine + H2O -> N-methylhydantoin + NH3 [Kim 1987]
Specific activity in Pseudomonas cruciviae: 0.0004 µmol/min/mg (cytosine added to culture medium) [Kim 1987]; 0.0014 µmol/min/mg (polypeptone added to culture medium) [Kim 1987]

Protein in Pseudomonas sp.: studied in [Forde A.; Johnson 1974]
Natural substrates and products in Pseudomonas sp.: creatinine + H2O -> N-methylhydantoin + NH3 [Forde A.; Johnson 1974]
Specific activity in Pseudomonas sp.: 0.33 µmol/min/mg [Forde A.; Johnson 1974]
Storage in Pseudomonas sp.: 4°C, after two months no loss in activity [Forde A.; Johnson 1974]

Protein in Canavalia ensiformis: studied in [Zhybak 2016]
Application in Canavalia ensiformis: analysis (the use of an ammonium ion-selective composite material, based on polyaniline and copper is reported for use as a transducer in electrochemical hydrolase-based urea and creatinine biosensors. The experimental designs and analytical performance of the biosensors are detailed together with their application for the determination of creatinine and urea in serum samples from patients with chronic kidney disease. A combination of creatinine deaminase and urease is chosen as a model system to demonstrate the construction of urea and creatinine biosensors to illustrate the principle) [Zhybak 2016]
Names used in Canavalia ensiformis: CDI [Zhybak 2016]; creatinine deiminase [Zhybak 2016]

Protein in Paenarthrobacter ureafaciens: studied in [Donelly 1975]
Natural substrates and products in Paenarthrobacter ureafaciens: creatinine + H2O -> N-methylhydantoin + NH3 [Donelly 1975]
Specific activity in Paenarthrobacter ureafaciens: 296 µmol/min/mg [Donelly 1975]

Natural substrates and products in Escherichia coli K12 AKU 0005: creatinine + H2O -> N-methylhydantoin + NH3 [Kim 1987]

References:
[Shimizu 1986] Shimizu, S.; Kim, J.M.; Shinmen, Y.; Yamada, H. Evaluation of two alternative metabolic pathways for creatinine degradation in microorganisms (1986), Arch. Microbiol., 145, 322-328.
[Kim 1987] Kim, J.M.; Shimizu, S.; Yamada, H. Cytosine deaminase that hydrolyzes creatinine to N-methylhydantoin in various cytosine deaminase-forming microorganisms (1987), Arch. Microbiol., 147, 58-63.
[Yamada 1985] Yamada, H.; Shimizu, S.; Kim, J.M.; Shinmen, Y.; Sakai, T. A novel metabolic pathway for creatinine degradation in Pseudomonas putida 77 (1985), FEMS Microbiol. Lett., 30, 337-340.
[Esders 1985] Esders, T.W.; Lynn, S.Y. Purification and properties of creatinine iminohydrolase from Flavobacterium filamentosum (1985), J. Biol. Chem., 260, 3915-3922.
[Tabata 1983] Tabata, M.; Kido, T.; Totani, M.; Murachi, T. Automated assay of creatinine in serum as simplified by the use of immobilized enzymes, creatinine deiminase, and glutamate dehydrogenase (1983), Anal. Biochem., 134, 44-49.
[Uwajima 1980] Uwajima, T.; Terada, O. Properties of crystalline creatinine deiminase from Corynebacterium lilium (1980), Agric. Biol. Chem., 44, 1787-1792.
[Polacheck 1980] Polacheck, I.; Kwon-Cung, K.J. Creatinine metabolism in Cryptococcus neoformans and Cryptococcus bacillisporus (1980), J. Bacteriol., 142, 15-20.
[Uwajima 1977] Uwajima, T.; Terada, O. Production, purification and crystallization of creatinine deiminase of Corynebacterium lilium (1977), Agric. Biol. Chem., 41, 339-344.
[Uwajima 1976] Uwajima, T.; Terada, O. Crystallization and some properties of creatinine deiminase from Corynebacterium lilium (1976), Agric. Biol. Chem., 40, 1055-1056.
[Szulmajster 1958] Szulmajster, J. Bacterial degradation of creatinine II. creatinine desimidase (1958), Biochim. Biophys. Acta, 30, 154-163.
[Gottschalk 1991] Gottschalk, E.M.; Hippe, A.; Patzke, F. Creatinine deiminase (EC 3.5.4.21) from bacterium BN 11: purification, properties and applicability in a serum/urine creatinine assay (1991), Clin. Chim. Acta, 204, 223-238.
[Donelly 1975] Donelly, W.J. Creatinine hydrolase: proton-magnetic-resonance spectroscopy in the examination in substrate specificity (1975), Biochem. Soc. Trans., 3, 1215-1216.
[Forde A.; Johnson 1974] Forde A.; Johnson, D.B. Preliminary studies on enzymes of creatinine degradation (1974), Biochem. Soc. Trans., 2, 1342-1344.
[Bendt 2004] Bendt, A.K.; Beckers, G.; Silberbach, M.; Wittmann, A.; Burkovski, A. Utilization of creatinine as an alternative nitrogen source in Corynebacterium glutamicum (2004), Arch. Microbiol., 181, 443-450.
[Zhybak 2016] Zhybak, M.; Beni, V.; Vagin, M.Y.; Dempsey, E.; Turner, A.P.; Korpan, Y. Creatinine and urea biosensors based on a novel ammonium ion-selective copper-polyaniline nano-composite (2016), Biosens. Bioelectron., 77, 505-511 .